Linc00152 is involved in protein activation
Long non-coding RNA linc00152 acting as a promising oncogene in cancer progression. Danbi Seo, et al. Genomics Inform. 2019 Dec;17(4):e36. PMC6944044, F2

Linc00152 is involved in protein activation. Linc00152 bound directly to epidermal growth factor receptor (EGFR). The activated EGFR/phosphoinositide 3-kinase (PI3K)/AKT pathway promoted cell proliferation and migration. In addition, the complex of linc00152 and Sam68 promoted tumor progression through the activation of nuclear factor kappa-light chain-enhancer of activated B cells (NF-κB) pathway. DNA methyltransferase (DNMT) and NEDD4-1 (neural precursor cell expressed developmentally down-regulated protein 4-1) activated by linc00152 promoted cancer cell proliferation through inhibition of breast cancer type1 susceptibility protein (BRCA1) and phosphatase and tensin homolog (PTEN).

Possible Homo sapiens genes, matched automatically to the figure's text: EGFR, NUCLEOLIN, BRCA1, PTEN
